Curated chemical-gene interactions, Comparative Toxicogenomics Database
Organism: unclassified Rodentia

Interactions in context:
- the compound results in increased phosphorylation of and results in decreased activity of GSK3B protein (PMID 19328817)

Compound: Haloperidol (MeSH D006220)
